Leishmaniasis, Cutaneous
Organism: Homo sapiens
Source: DisGeNet, disease

Members (8):
- CCL2, CXCL8, IFNG, IL10, IL1B, IL4, MMP2, TNF